Compound: 3-Oxopregnene-20-carboxyl-CoA
KEGG compound C23017
Also called: 3-Oxo-23,24-bisnorchol-4-en-22-oyl-CoA

[Properties]
Formula: C43H66N7O18P3S
Exact mass: 1093.3398
Mol weight: 1094.01

[Reactions]
3,22-Dioxochol-4-en-24-oyl-CoA + CoA <=> 3-Oxopregnene-20-carboxyl-CoA + Acetyl-CoA (R13471, EC 2.3.1.16)
3-Oxopregnene-20-carboxyl-CoA + Acceptor <=> 3-Oxo-4,17-pregnadiene-20-carboxyl-CoA + Reduced acceptor (R13472)

[Pathways]
Steroid degradation (map00984)
Microbial metabolism in diverse environments (map01120)

[Cross-references]
PubChem: 507530376
